Pathway: L-histidine biosynthesis
Organism: Burkholderia pseudomallei (strain 668)

Class: Amino-acid biosynthesis

Sub-pathway: L-histidine from 5-phospho-alpha-D-ribose 1-diphosphate
Step 1 of 9: ATP phosphoribosyltransferase, gene hisG (BURPS668_3667), UniProt A3NEA0, EC 2.4.2.17
  1-(5-phospho-beta-D-ribosyl)-ATP + diphosphate = 5-phospho-alpha-D-ribose 1-diphosphate + ATP [RHEA:18473]
  Location: Cytoplasm
  Evidence for the pathway: by sequence model
Step 1 of 9: ATP phosphoribosyltransferase regulatory subunit, gene hisZ (BURPS668_2179), UniProt A3NA43
  Location: Cytoplasm
  Function: Required for the first step of histidine biosynthesis. May allow the feedback regulation of ATP phosphoribosyltransferase activity by histidine.
  Evidence for the pathway: by sequence model
Step 2 of 9: Phosphoribosyl-ATP pyrophosphatase, gene hisE (BURPS668_3658), UniProt A3NE91, EC 3.6.1.31
  1-(5-phospho-beta-D-ribosyl)-ATP + H2O = 1-(5-phospho-beta-D-ribosyl)-5'-AMP + diphosphate + H(+) [RHEA:22828]
  Location: Cytoplasm
  Evidence for the pathway: by sequence model
Step 3 of 9: Phosphoribosyl-AMP cyclohydrolase, gene hisI (BURPS668_3659), UniProt A3NE92, EC 3.5.4.19
  1-(5-phospho-beta-D-ribosyl)-5'-AMP + H2O = 1-(5-phospho-beta-D-ribosyl)-5-[(5-phospho-beta-D-ribosylamino)methylideneamino]imidazole-4-carboxamide [RHEA:20049]
  Cofactors: Mg(2+), Zn(2+)
  Location: Cytoplasm
  Evidence for the pathway: by sequence model
Step 4 of 9: 1-(5-phosphoribosyl)-5-[(5-phosphoribosylamino)methylideneamino] imidazole-4-carboxamide isomerase, gene hisA (BURPS668_3661), UniProt A3NE94, EC 5.3.1.16
  1-(5-phospho-beta-D-ribosyl)-5-[(5-phospho-beta-D-ribosylamino)methylideneamino]imidazole-4-carboxamide = 5-[(5-phospho-1-deoxy-D-ribulos-1-ylimino)methylamino]-1-(5-phospho-beta-D-ribosyl)imidazole-4-carboxamide [RHEA:15469]
  Location: Cytoplasm
  Evidence for the pathway: by sequence model
Step 5 of 9: Imidazole glycerol phosphate synthase subunit HisF, gene hisF (BURPS668_3660), UniProt A3NE93, EC 4.3.2.10
  5-[(5-phospho-1-deoxy-D-ribulos-1-ylimino)methylamino]-1-(5-phospho-beta-D-ribosyl)imidazole-4-carboxamide + L-glutamine = D-erythro-1-(imidazol-4-yl)glycerol 3-phosphate + 5-amino-1-(5-phospho-beta-D-ribosyl)imidazole-4-carboxamide + L-glutamate + H(+) [RHEA:24793]
  Location: Cytoplasm
  Evidence for the pathway: by sequence model
Step 6 of 9: Imidazoleglycerol-phosphate dehydratase, gene hisB (BURPS668_3664), UniProt A3NE97, EC 4.2.1.19
  D-erythro-1-(imidazol-4-yl)glycerol 3-phosphate = 3-(imidazol-4-yl)-2-oxopropyl phosphate + H2O [RHEA:11040]
  Location: Cytoplasm
  Evidence for the pathway: by sequence model
